# ACAA2
Organism: Homo sapiens

Complexes listed under this subunit:
1. ACAA2 x4 [PDB; PDB:4c2j, PDB:4c2k]